Pathway figure: Regulation of microRNA function in somatic stem cell proliferation and differentiation
Paper: Regulation of microRNA function in somatic stem cell proliferation and differentiation. Archana Shenoy, et al. Nat Rev Mol Cell Biol. ;15(9):565-576. PMC4377327, F5
Automatic matches of the figure's words to Homo sapiens gene names (unchecked): SKP2, MSI2, VAV3

Caption: microRNAs (miRNAs) function during differentiation of epidermal stem cells into cells of the interfollicular epidermis (IFE). miR-205 and miR-125 promote self-renewal of epidermal stem cells but are downregulated during differentiation. miR-205 suppresses multiple inhibitors of the PI3K–AKT pathway, thereby promoting AKT signalling. By contrast, miR-203, upregulated during differentiation, targets genes that encode proteins that promote cell cycle progression (SKP2, p63, MSI2 and VAV3) thereby inducing cell cycle exit. miRNAs highly expressed in stem cells and differentiated progeny are outlined in orange and red, respectively.
